# yejABEF

Organism: Escherichia coli K-12 MG1655
Source: RegulonDB 14.5
Location: 2272364-2277889, forward strand
Promoter sequences: the transcription start is the capital letter

Genes in order:
1. yejA (b2177): oligopeptide ABC transporter periplasmic binding protein YejA
2. yejB (b2178): putative oligopeptide ABC transporter membrane subunit YejB
3. yejE (b2179): putative oligopeptide ABC transporter membrane subunit YejE
4. yejF (b2180): oligopeptide ABC transporter ATP binding subunit YejF

Transcription units:
- yejA, yejB, yejE, yejF. Strong evidence, PMID 15618228.
